Pathway: dTTP biosynthesis
Organism: Listeria monocytogenes serotype 4a (strain HCC23)

Class: Pyrimidine metabolism

Member: Thymidylate synthase, gene thyA (LMHCC_0682), UniProt B8DDM8, EC 2.1.1.45
  dUMP + (6R)-5,10-methylene-5,6,7,8-tetrahydrofolate = 7,8-dihydrofolate + dTMP [RHEA:12104]
  Location: Cytoplasm
  Function: Catalyzes the reductive methylation of 2'-deoxyuridine-5'-monophosphate (dUMP) to 2'-deoxythymidine-5'-monophosphate (dTMP) while utilizing 5,10-methylenetetrahydrofolate (mTHF) as the methyl donor and reductant in the reaction, yielding dihydrofolate (DHF) as a by-product. This enzymatic reaction provides an intracellular de novo source of dTMP, an essential precursor for DNA biosynthesis.
  Evidence for the pathway: by sequence model
